PARVG: pathway-derived functional interactions
Reactome functional interaction network. Organism: Homo sapiens.

- PARVG acts on [activation] ARHGEF6.
- PARVG is functionally linked, without direction, to [same complex, shared input] ILK.